Left side:
- pheophorbide a [pheophorbide a(2−)]: CHEBI:58687; formula C35H34N4O5, charge -2; SMILES C=Cc1c(C)c2cc3nc(c4c5[nH]c(cc6nc(cc1[nH]2)C(C)=C6CC)c(C)c5C(=O)[C-]4C(=O)OC)[C@@H](CCC(=O)[O-])[C@@H]3C
- O2 [dioxygen]: CHEBI:15379; formula O2, charge 0; SMILES O=O
- 2 x reduced [2Fe-2S]-[ferredoxin]: GENERIC:10001; reactive part [2Fe-2S](1+) (CHEBI:33738)
- 3 x H(+) [hydron]: CHEBI:15378; formula H, charge 1; SMILES [H+]
Right side:
- epoxypheophorbide a [epoxypheophorbide a(1−)]: CHEBI:88233; formula C35H35N4O6, charge -1; SMILES C=CC1=C(C)/C2=C/C3=[NH+]/C(=C4\c5[nH]c(c(C)c5C(=O)[C-]4C(=O)OC)/C=C4\N=C(C(C)=C4CC)C4OC14N2)[C@@H](CCC(=O)[O-])[C@@H]3C
- H2O [water]: CHEBI:15377; formula H2O, charge 0; SMILES O
- 2 x oxidized [2Fe-2S]-[ferredoxin]: GENERIC:10000; reactive part [2Fe-2S](2+) (CHEBI:33737)
Reaction SMILES (left to right): C=CC1=C(C)/C2=C/C3=N/C(=C4\C5=C(C(=O)[C-]4C(=O)OC)/C(C)=C(/C=C4\N=C(/C=C/1N2)C(C)=C4CC)N5)[C@@H](CCC(=O)[O-])[C@@H]3C.S1[Fe]S[Fe+]1.S1[Fe]S[Fe+]1.O=O.[H+].[H+].[H+]>>C=CC1=C(C)/C2=C/C3=[NH+]/C(=C4\C5=C(C(=O)[C-]4C(=O)OC)/C(C)=C(/C=C4\N=C(C(C)=C4CC)C4OC14N2)N5)[C@@H](CCC(=O)[O-])[C@@H]3C.S1[Fe+]S[Fe+]1.S1[Fe+]S[Fe+]1.[H]O[H]
Status: approved, chemically balanced.

Literature: PMID:16669755, PMID:12223835, PMID:9624113, PMID:17237353, PMID:16844830, PMID:14657372

These participants make up RHEA:48160: pheophorbide a + 2 reduced [2Fe-2S]-[ferredoxin] + O2 + 3 H(+) = epoxypheophorbide a + 2 oxidized [2Fe-2S]-[ferredoxin] + H2O
Cross-references: MetaCyc RXN-17252; KEGG R11227
Comment: RHEA:48160 part of RHEA:48140
